yohC
Escherichia coli K-12 MG1655, RegulonDB 14.5

Location: 2225044-2225631, reverse strand
Promoter sequences: the transcription start is the capital letter

Genes in order:
1. yohC (b2135): putative inner membrane protein

Transcription units:
- yohC; activated by ppGpp. Weak evidence.
